Ligand: Gpi
Organism: Mus musculus
Protein name: Glucose-6-phosphate isomerase

Receptors in cell-cell communication lists:
- Amfr (E3 ubiquitin-protein ligase AMFR): listed by OmniPath ligrecextra; stimulation; PMID 16563432, 12527360